MNXR170502: beta-amyrin 16beta-monooxygenase

Reaction: reduced [NADPH--hemoprotein reductase] + oleanolate + O2 = oxidized [NADPH--hemoprotein reductase] + cochalate + H2O
Not balanced or not checked.
Compounds:
- reduced [NADPH--hemoprotein reductase] (MNXM1090405; rheaG:11964)
- oleanolate (MNXM20060; chebi:82828), C30H47O3, charge -1, SMILES CC1(C)CC[C@]2(C(=O)[O-])CC[C@]3(C)C(=CC[C@@H]4[C@@]5(C)CC[C@H](O)C(C)(C)[C@@H]5CC[C@]43C)[C@@H]2C1
- O2 (MNXM735438; chebi:15379), O2, charge 0, SMILES O=O
- oxidized [NADPH--hemoprotein reductase] (MNXM1090406; rheaG:11965)
- cochalate (MNXM745647; chebi:138946), C30H47O4, charge -1, SMILES CC1(C)CC[C@]2(C(=O)[O-])[C@@H](O)C[C@]3(C)C(=CC[C@@H]4[C@@]5(C)CC[C@H](O)C(C)(C)[C@@H]5CC[C@]43C)[C@@H]2C1
- H2O (WATER; mnx:WATER), H2O, charge 0, SMILES [H]O[H]
EC numbers: 1.14.14.63 (beta-amyrin 16beta-monooxygenase)

The same reaction in each source database:
- Rhea 55444: oleanolate + reduced [NADPH--hemoprotein reductase] + O2 = cochalate + oxidized [NADPH--hemoprotein reductase] + H2O + H(+)
